1,6-anhydro-N-acetylmuramate degradation in Xylella fastidiosa (strain 9a5c)

Class: Amino-sugar metabolism

Member: Anhydro-N-acetylmuramic acid kinase, gene anmK (XF_0166), UniProt Q9PGY0, EC 2.7.1.170
  1,6-anhydro-N-acetyl-beta-muramate + ATP + H2O = N-acetyl-D-muramate 6-phosphate + ADP + H(+) [RHEA:24952]
  Evidence for the pathway: by sequence model
